Salmeterol Xinafoate
Homo sapiens, Comparative Toxicogenomics Database, MeSH D000068299

Salmeterol Xinafoate results in decreased expression of protein:
- ADRB2 (PMID 16980553)
- BCL2 (PMID 14687023)
- RNASE2 (PMID 12166584)
- RNASE3 (PMID 15025036)

Salmeterol Xinafoate results in decreased activity of protein:
- CYP2C8 (PMID 15601807)
- KCNH2 (PMID 28551711)

Salmeterol Xinafoate results in increased activity of protein:
- ADRB2 (PMID 34601065)

Salmeterol Xinafoate results in increased phosphorylation of protein:
- ADRB2 (PMID 14722251)

Salmeterol Xinafoate results in decreased expression of mRNA:
- BCL2 (PMID 14687023)

Salmeterol Xinafoate results in increased expression of protein:
- CFTR (PMID 12621035)

Salmeterol Xinafoate affects the localization of protein:
- NR3C1 (PMID 15860753)

Interactions in context:
- Salmeterol Xinafoate binds to and results in decreased activity of ADRB1 protein (PMID 14730417)
- [Salmeterol Xinafoate binds to and results in decreased activity of ADRB1 protein] which results in decreased abundance of Cyclic AMP (PMID 14730417)
- Salmeterol Xinafoate inhibits the reaction [cyanopindolol binds to ADRB1 protein] (PMID 14730417)
- [Salmeterol Xinafoate binds to ADRB2 protein] which results in increased expression of CFTR protein (PMID 12621035)
- Salmeterol Xinafoate binds to and results in increased activity of ADRB2 protein (PMID 10516654, 14730417)
- [Salmeterol Xinafoate binds to and results in increased activity of ADRB2 protein] which results in increased abundance of Cyclic AMP (PMID 10516654, 14730417)
- [Salmeterol Xinafoate binds to and results in increased activity of ADRB2 protein] which results in increased phosphorylation of and results in increased activity of MAPK1 protein (PMID 16980553)
- [Salmeterol Xinafoate binds to and results in increased activity of ADRB2 protein] which results in increased phosphorylation of and results in increased activity of MAPK3 protein (PMID 16980553)
- Salmeterol Xinafoate inhibits the reaction [cyanopindolol binds to ADRB2 protein] (PMID 14730417)
- Salmeterol Xinafoate binds to and results in decreased activity of ADRB3 protein (PMID 14730417)
- [Salmeterol Xinafoate binds to and results in decreased activity of ADRB3 protein] which results in decreased abundance of Cyclic AMP (PMID 14730417)
- Salmeterol Xinafoate inhibits the reaction [cyanopindolol binds to ADRB3 protein] (PMID 14730417)
- [Fluticasone co-treated with Salmeterol Xinafoate] results in increased activity of CASP3 protein (PMID 15536434)
- [Fluticasone co-treated with Salmeterol Xinafoate] results in increased activity of CASP8 protein (PMID 15536434)
- Salmeterol Xinafoate inhibits the reaction [RELA protein binds to CCL11 promoter] (PMID 15531761)
- Salmeterol Xinafoate inhibits the reaction [TNF protein results in increased expression of CCL11 mRNA] (PMID 15531761)
- Salmeterol Xinafoate inhibits the reaction [TNF protein results in increased expression of CCL11 protein] (PMID 15531761)
- Salmeterol Xinafoate promotes the reaction [15-deoxyprostaglandin J2 inhibits the reaction [TNF protein results in increased expression of CCL11 mRNA]] (PMID 15531761)
- Salmeterol Xinafoate promotes the reaction [15-deoxyprostaglandin J2 inhibits the reaction [TNF protein results in increased expression of CCL11 protein]] (PMID 15531761)
- Salmeterol Xinafoate promotes the reaction [15-deoxyprostaglandin J2 inhibits the reaction [TNF protein results in increased expression of CCL2 protein]] (PMID 15531761)
- Salmeterol Xinafoate promotes the reaction [CFTR protein binds to NHERF1 protein] (PMID 12621035)
- Salmeterol Xinafoate inhibits the reaction [Antigens, Dermatophagoides results in increased secretion of CSF2 protein] (PMID 9344832)
- [Fluticasone co-treated with Salmeterol Xinafoate] results in increased expression of DUSP1 mRNA (PMID 15862954)
- Salmeterol Xinafoate promotes the reaction [Fluticasone results in increased expression of DUSP1 mRNA] (PMID 15860753)
- Salmeterol Xinafoate inhibits the reaction [TNF protein results in increased acetylation of H4C16 protein] (PMID 15531761)
- [Fluticasone co-treated with Salmeterol Xinafoate] results in decreased phosphorylation of NFKBIA protein (PMID 15536434)
- [Fluticasone co-treated with Salmeterol Xinafoate] affects the localization of and results in increased activity of NR3C1 protein (PMID 15862954)
- [Fluticasone co-treated with Salmeterol Xinafoate] affects the localization of NR3C1 protein (PMID 15536434)
- Salmeterol Xinafoate affects the localization of and results in increased activity of NR3C1 protein (PMID 15862954)
- Salmeterol Xinafoate promotes the reaction [15-deoxyprostaglandin J2 promotes the reaction [NR3C1 protein binds to PPARG protein]] (PMID 15531761)
- Salmeterol Xinafoate promotes the reaction [Fluticasone affects the localization of and results in increased activity of NR3C1 protein] (PMID 15862954)
- Salmeterol Xinafoate promotes the reaction [Fluticasone affects the localization of NR3C1 protein] (PMID 15860753)
- Salmeterol Xinafoate promotes the reaction [[Fluticasone co-treated with Tetradecanoylphorbol Acetate] affects the localization of NR3C1 protein] (PMID 15860753)
- [Salmeterol Xinafoate co-treated with Beclomethasone] affects the reaction [Allergens results in increased expression of RNASE3 protein] (PMID 10573242)
- SLC22A3 protein results in increased uptake of Salmeterol Xinafoate (PMID 17920670)
- [Fluticasone co-treated with Salmeterol Xinafoate] results in increased expression of SLPI mRNA (PMID 15862954)
- Salmeterol Xinafoate promotes the reaction [Fluticasone results in increased expression of SLPI mRNA] (PMID 15860753)

Effects on cell and tissue processes:
- [Fluticasone co-treated with Salmeterol Xinafoate] results in increased apoptotic process, in T-Lymphocytes (PMID 15536434)
- Salmeterol Xinafoate inhibits the reaction [Antigens, Dermatophagoides results in increased cell population proliferation], in Blood, Leukocytes, Mononuclear (PMID 9344832)
- Salmeterol Xinafoate inhibits the reaction [Antigens results in increased histamine secretion mediated by immunoglobulin], in Basophils (PMID 7521712)
- Salmeterol Xinafoate results in increased histamine secretion mediated by immunoglobulin, in Basophils (PMID 7521712)
- [Salmeterol Xinafoate results in increased activity of ADRB2 protein] which results in increased positive regulation of CREB transcription factor activity, in HEK293 Cells (PMID 34601065)
- Salmeterol Xinafoate results in increased regulation of heart rate, in Heart (PMID 9715761)
